# Gibberellin A37
KEGG compound C14161

Properties:
Formula: C20H26O5
Exact mass: 346.1780
Mol weight: 346.42

Classification:
Lipids > PR  Prenol lipids > PR01 Isoprenoids > PR0104 C20 isoprenoids (diterpenes) > PR010417 Gibberellins
Phytochemical compounds > Terpenoids > Diterpenoids (C20) > Gibberellins

Cross-references:
PubChem: 7846973
KNApSAcK: C00000037
NIKKAJI: J4.769D
